Uggt1 (MGI:MGI:2443162)
GO-CAM causal activity model. Organism: Mus musculus.

Annotated activities:
- Uggt1 acts causally upstream of or within protein modification process [mutant phenotype: PMID 20498017]
- Uggt1 acts causally upstream of or within protein secretion [mutant phenotype: PMID 20498017]